platyconic acid
Mus musculus, Comparative Toxicogenomics Database, MeSH C576414

Platyconic acid results in increased phosphorylation of protein:
- Acaca, Akt1, Irs2 (PMID 21847688)

Platyconic acid results in increased expression of protein:
- Adipoq, Pparg (PMID 21847688)

Platyconic acid results in decreased expression of protein:
- Pck1 (PMID 21847688)

Interactions in context:
- platyconic acid promotes the reaction [INS1 protein results in increased uptake of Glucose] (PMID 21847688)
- platyconic acid results in increased expression of and affects the localization of SLC2A4 protein (PMID 21847688)

Effects on cell and tissue processes:
- platyconic acid results in increased glucose homeostasis, in Serum (PMID 21847688)
